Decrease, Cuticular chitin content leads to Increase, Premature molting
Key event relationship 1743, AOP-Wiki
Upstream event: Decrease, Cuticular chitin content
Downstream event: Increase, Premature molting

Taxa (evidence): crustaceans (moderate), insects (moderate)
Life stages: Larvae (high), Juvenile (high), Adult (moderate)
Sex: Unspecific (moderate)

Part of:
- Chitin synthase 1 inhibition leading to mortality (AOP 360)
- Sulfonylureareceptor binding leading to mortality (AOP 361)
- Ecdysone receptor antagonism leading to mortality via inhibition of chitin synthase 1 (AOP 606)

Description:
As the arthropod cuticle is a central part in the molting process, its proper composition is indispensable for a proper molt. The ecdysis motor program, the behavioral part of ecdysis, constitutes a distinct motor pattern to split and shed the old cuticle (Ayali 2009). As the cuticle supports muscular function (Vincent and Wegst 2004), it needs to possess a certain integrity in order to successfully molt. The integrity of the cuticle is also important after ecdysis as arthropods, such as insects and crustaceans, expand the new cuticle by swallowing air or water in order to build up pressure to split the old and expand the new exoskeleton and provide stability to the soft new cuticle (Clarke 1957; Lee 1961; Dall et al. 1978; deFur et al. 1985). The arthropod cuticle mostly consists of chitin embedded in and crosslinked with a matrix of proteins (Muthukrishnan et al. 2012). If the chitin content is too low, the cuticle may not possess enough integrity to support muscular function or withstand the beforementioned stresses of ecdysis, which leads to the organism being stuck in the old cuticle or the rupture of the new cuticle.

Biological plausibility:
The ecdysis motor program, the behavioral part of ecdysis, constitutes a distinct motor pattern to split and shed the old cuticle (Ayali 2009). As the cuticle supports muscular function (Vincent and Wegst 2004), it needs to possess a certain integrity in order to successfully molt. The integrity of the cuticle is also important after ecdysis as arthropods, such as insects and crustaceans, expand the new cuticle by swallowing air or water in order to build up pressure to expand the new exoskeleton and provide stability to the soft new cuticle (Clarke 1957; Lee 1961; Dall et al. 1978; deFur et al. 1985). The arthropod cuticle mostly consists of chitin embedded in and crosslinked with a matrix of proteins (Muthukrishnan et al. 2012). Given the well biological understanding of the processes, the biological plausibility can be regarded as high.

Empirical evidence:
The cuticular chitin content was characterized in vivo in Artemia salina or using cultured integumental tissue from lepidopteran and dipteran insect species after exposure to polyoxin D and nikkomycin Z as well as the phthalimides captan, captafol, and folpet (Gijswijt et al. 1979; Turnbull and Howells 1982; Calcott and Fatig 1984; Gelman and Borkovec 1986; Zhuo et al. 2014). The event of premature molting was not assessed as endpoint in studies involving specific stressors rather than mentioned after exposure to polyoxin D, polyoxin B and nikkomycin Z (Gijswijt et al. 1979; Tellam et al. 2000; Arakawa et al. 2008). However, results from studies where CHS-1 was knocked down by RNA interference support temporal concordance of the KER (Arakane et al. 2005, Li et al. 2017, Zhang X. et al. 2010). Given the support for temporal concordance and the lack of studies showing dose concordance, the empirical evidence for this KER was judged as moderate.

Uncertainties and inconsistencies:
The absence of studies (quantitatively) assessing premature molting constitutes a major data gap. A further data gap is the absence of studies which assess both, the decrease in cuticular chitin content and the increase in premature molting.

Response-response relationship:
Due to the lack of studies linking the decrease in cuticular chitin content with the increase in premature molting, it is not possible to describe the nature of the response-response relationship.

Time scale:
Due to the nature of the process, premature molting onsets at the time of ecdysis after the decrease in cuticular chitin content.

Taxonomic applicability:
Taxonomic: In all likelihood, this KER is applicable to the whole phylum of arthropods as they all depend on the synthesis of chitin and molting in order to develop.
Life stage: This KER is applicable for organisms synthesizing chitin and molting in order to grow and develop, namely larval stages of insects and all life stages of crustaceans and arachnids.
Sex: This KER is applicable to all sexes.
Chemical: Occurrence of a decrease in cticular chitin content as well as premature molting was observed after treatment with the pyrimidine nucleosides polyoxin D, polyoxin B and nikkomycin Z (Gijswijt et al. 1979; Turnbull and Howells 1982; Calcott and Fatig 1984; Gelman and Borkovec 1986; Tellam et al. 2000; Arakawa et al. 2008; Zhuo et al. 2014). However, studies causally linking both endpoints are lacking.

References:
Arakane, Y.; Muthukrishnan, S.; Kramer, K. J.; Specht, C. A.; Tomoyasu, Y.; Lorenzen, M. D.; Kanost, M.; Beeman, R. W. The Tribolium Chitin Synthase Genes TcCHS1 and TcCHS2 Are Specialized for Synthesis of Epidermal Cuticle and Midgut Peritrophic Matrix. Insect Mol. Biol. 2005, 14 (5), 453–463. https://doi.org/10.1111/j.1365-2583.2005.00576.x.
Arakawa T, Yukuhiro F, Noda H. 2008. Insecticidal effect of a fungicide containing polyoxin B on the larvae of Bombyx mori (Lepidoptera: Bombycidae), Mamestra brassicae, Mythimna separata, and Spodoptera litura (Lepidoptera: Noctuidae). Appl Entomol Zool. 43(2):173–181. doi:10.1303/aez.2008.173.
Ayali A. 2009. The role of the arthropod stomatogastric nervous system in moulting behaviour and ecdysis. J Exp Biol. 212(4):453–459. doi:10.1242/jeb.023879.
Calcott PH, Fatig RO. 1984. Inhibition of Chitin metabolism by Avermectin in susceptible Organisms. J Antibiot (Tokyo). 37(3):253–259. doi:10.7164/antibiotics.37.253.
Clarke KU. 1957. On the Increase in Linear Size During Growth in Locusta Migratoria L. Proc R Entomol Soc London Ser A, Gen Entomol. 32(1–3):35–39. doi:10.1111/j.1365-3032.1957.tb00361.x.
Dall W, Smith DM, Press B. 1978. Water uptake at ecdysis in the western rock lobster. J Exp Mar Bio Ecol. 35(1960). doi:10.1016/0022-0981(78)90074-6.
deFur PL, Mangum CP, McMahon BR. 1985. Cardiovascular and Ventilatory Changes During Ecdysis in the Blue Crab Callinectes Sapidus Rathbun. J Crustac Biol. 5(2):207–215. doi:10.2307/1547867.
Gelman DB, Borkovec AB. 1986. The pharate adult clasper as a tool for measuring chitin synthesis and for identifying new chitin synthesis inhibitors. Comp Biochem Physiol Part C, Comp. 85(1):193–197. doi:10.1016/0742-8413(86)90073-3.
Gijswijt MJ, Deul DH, de Jong BJ. 1979. Inhibition of chitin synthesis by benzoyl-phenylurea insecticides, III. Similarity in action in Pieris brassicae (L.) with Polyoxin D. Pestic Biochem Physiol. 12(1):87–94. doi:10.1016/0048-3575(79)90098-1.
Lee RM. 1961. The variation of blood volume with age in the desert locust (Schistocerca gregaria Forsk.). J Insect Physiol. 6(1):36–51. doi:10.1016/0022-1910(61)90090-7.
Li, T.; Chen, J.; Fan, X.; Chen, W.; Zhang, W. MicroRNA and DsRNA Targeting Chitin Synthase A Reveal a Great Potential for Pest Management of the Hemipteran Insect Nilaparvata Lugens. Pest Manag. Sci. 2017, 73 (7), 1529–1537. https://doi.org/10.1002/ps.4492.
Muthukrishnan S, Merzendorfer H, Arakane Y, Kramer KJ. 2012. Chitin Metabolism in Insects. Elsevier B.V. http://dx.doi.org/10.1016/B978-0-12-384747-8.10007-8.
Tellam RL, Vuocolo T, Johnson SE, Jarmey J, Pearson RD. 2000. Insect chitin synthase. cDNA sequence, gene organization and expression. Eur J Biochem. 267(19):6025–6043. doi:10.1046/j.1432-1327.2000.01679.x.
Turnbull IF, Howells AJ. 1982. Effects of several larvicidal compounds on chitin biosynthesis by isolated larval integuments of the sheep blowfly Lucilia cuprina. Aust J Biol Sci. 35(5):491–504. doi:10.1071/BI9820491.
Vincent JFV, Wegst UGK. 2004. Design and mechanical properties of insect cuticle. Arthropod Struct Dev. 33(3):187–199. doi:10.1016/j.asd.2004.05.006.
Zhang, X.; Zhang, J.; Zhu, K. Y. Chitosan/Double-Stranded RNA Nanoparticle-Mediated RNA Interference to Silence Chitin Synthase Genes through Larval Feeding in the African Malaria Mosquito (Anopheles Gambiae). Insect Mol. Biol. 2010, 19 (5), 683–693. https://doi.org/10.1111/j.1365-2583.2010.01029.x.
Zhuo W, Fang Y, Kong L, Li X, Sima Y, Xu S. 2014. Chitin synthase A: A novel epidermal development regulation gene in the larvae of Bombyx mori. Mol Biol Rep. 41(7):4177–4186. doi:10.1007/s11033-014-3288-1.